ihhb (ZFIN:ZDB-GENE-980526-135)
Organism: Danio rerio
Type: Gene Ontology causal activity model

Annotated activities:
- ihhb acts causally upstream of or within oligodendrocyte differentiation [mutant phenotype: PMID 23345245]
- ihhb acts causally upstream of or within regulation of oligodendrocyte progenitor proliferation [mutant phenotype: PMID 23345245]
- ihhb acts causally upstream of or within striated muscle cell development [genetic interaction: PMID 11428131]